MNXR105801: Y+LAT2 Utilized transport

Reaction: Na(+) [side 1] + L-homoserine [side 1] + L-tyrosine [side 2] = Na(+) [side 2] + L-homoserine [side 2] + L-tyrosine [side 1]
Mass and charge balanced. Transport between compartments.
Compounds:
- Na(+) (MNXM27; chebi:29101), Na, charge 1, SMILES [Na+]
- L-homoserine (MNXM353; chebi:57476), C4H9NO3, charge 0, SMILES [NH3+][C@@H](CCO)C(=O)[O-]
- L-tyrosine (MNXM76; chebi:58315), C9H11NO3, charge 0, SMILES [NH3+][C@@H](CC1=CC=C(O)C=C1)C(=O)[O-]

The same reaction in each source database:
- BiGG r1889 (Y+LAT2 Utilized transport): L-Homoserine [cytosol] + Sodium [cytosol] + L-Tyrosine [extracellular] = L-Tyrosine [cytosol] + L-Homoserine [extracellular] + Sodium [extracellular]
- VMH r1889: Sodium [extracellular] + L-homoserine [extracellular] + L-tyrosine [cytosol] => Sodium [cytosol] + L-homoserine [cytosol] + L-tyrosine [extracellular]
